Candidate Homo sapiens genes, from OCR of the figure and alias matching: NLRC5, IRF1, LATS2, LATS1, STAT1, WNT7A, FZD5, CTNNB1, GZMB, YY1, MCRS1

Caption: Transcriptional regulation of major histocompatibility complex (MHC)‐I expression in cancer and its impact on immune evasion and immunotherapy. (A) In endometrial cancer, loss of LATS1/2 reduces phosphorylation of STAT1 at Ser727, impairing its nuclear translocation and transcriptional activity. This leads to downregulation of MHC‐I expression. In parallel, impaired activation of IRF1 and NLRC5 further suppresses MHC‐I gene transcription. As a result, tumour cells present fewer antigens to CD8⁺ T cells, reducing the production of cytotoxic mediators such as IFN‐γ and granzyme B (GZMB), and thereby escaping immune‐mediated killing. (B) In various cancers, upregulation of WNT7A and its receptor FZD5 activates Wnt/β‐catenin signalling. β‐catenin binds to the transcription factor p65, preventing its nuclear translocation and inactivating the NF‐κB pathway. Since NF‐κB is a key driver of MHC‐I transcription, this results in decreased MHC‐I expression and promotes immune escape by reducing antigen visibility to T cells. (C) In a mouse model of pancreatic cancer, MCRS1 is upregulated and interacts with YY1, a transcription factor, to enhance chromatin accessibility at MHC‐I gene loci. This facilitates transcriptional activation of MHC‐I and increases tumour cell visibility to cytotoxic T cells. The elevated MHC‐I expression enhances sensitivity to PD‐1 immune checkpoint blockade, suggesting that targeting the MCRS1–YY1 axis may improve immunotherapy efficacy in pancreatic cancer. The images in the figures were created using BioRender (https://www.biorender.com/)
Paper: Decoding MHC loss: Molecular mechanisms and implications for immune resistance in cancer. Pei Lin, et al. Clin Transl Med. 2025 Jul;15(7). PMC12268796, F2
Pathway figure: Transcriptional regulation of major histocompatibility complex (MHC)‐I expression in cancer and its impact on immune evasion and immunotherapy
